Bmp15
Organism: Mus musculus
Protein name: Bone morphogenetic protein 15

Ligands in cell-cell communication lists:
1. A0A0G2JEU2: listed by OmniPath ligrecextra; inhibition
2. A6H5Z6: listed by OmniPath ligrecextra; inhibition
3. Grem1 (Gremlin-1): listed by OmniPath ligrecextra; inhibition
4. Grem2 (Gremlin-2): listed by OmniPath ligrecextra; inhibition
5. Lefty1 (Left-right determination factor 1): listed by OmniPath ligrecextra; inhibition
6. Lefty2 (Left-right determination factor 2): listed by OmniPath ligrecextra; inhibition
7. Nbl1 (Neuroblastoma suppressor of tumorigenicity 1): listed by OmniPath ligrecextra; inhibition
8. Nog (Noggin): listed by OmniPath ligrecextra; inhibition